Noct (MGI:MGI:109382)
GO-CAM causal activity model. Organism: Mus musculus.

Annotated activities:
- Noct acts causally upstream of or within deadenylation-dependent decapping of nuclear-transcribed mRNA [PMID 18625844]
- Noct acts causally upstream of or within P-body assembly [PMID 18625844]
- Noct has protein binding; input Cnot7 [PMID 18625844]
- Noct has protein binding; input Pan3 [PMID 18625844]
Other statements:
- Noct (located in P-body) [PMID 18625844]